Curated chemical-gene interactions, Comparative Toxicogenomics Database
Organism: Homo sapiens

Interactions in context:
- the compound results in increased activity of [TAS1R2 protein binds to TAS1R3 protein] (PMID 20173092)

Compound: 1-chlorosucrose (MeSH C039463)
